# N-oxide electron transfer (PW001889)

Organism: Escherichia coli K-12 MG1655
Source: ECMDB

## Reactions of these enzymes among the pathway's metabolites
1. Trimethylamine N-oxide + NADH + 2 Hydrogen Ion => Trimethylamine + NAD + Water; enzyme: Cytochrome c-type protein torC (torC), Trimethylamine-N-oxide reductase 1 (torA)

## Proteins
Cytochrome c-type protein torC (torC, b0996, P33226); Formate dehydrogenase, cytochrome b556(fdo) subunit (fdoI, b3892, P0AEL0); Formate dehydrogenase-O iron-sulfur subunit (fdoH, b3893, P0AAJ5); Formate dehydrogenase-O major subunit (fdoG, b3894, P32176); Hydrogenase-1 large chain (hyaB, b0973, P0ACD8); Hydrogenase-1 small chain (hyaA, b0972, P69739); NADH-quinone oxidoreductase subunit A (nuoA, b2288, P0AFC3); NADH-quinone oxidoreductase subunit B (nuoB, b2287, P0AFC7); NADH-quinone oxidoreductase subunit C/D (nuoC, b2286, P33599); NADH-quinone oxidoreductase subunit E (nuoE, b2285, P0AFD1); NADH-quinone oxidoreductase subunit F (nuoF, b2284, P31979); NADH-quinone oxidoreductase subunit G (nuoG, b2283, P33602); NADH-quinone oxidoreductase subunit H (nuoH, b2282, P0AFD4); NADH-quinone oxidoreductase subunit I (nuoI, b2281, P0AFD6); NADH-quinone oxidoreductase subunit J (nuoJ, b2280, P0AFE0); NADH-quinone oxidoreductase subunit K (nuoK, b2279, P0AFE4); NADH-quinone oxidoreductase subunit L (nuoL, b2278, P33607); NADH-quinone oxidoreductase subunit M (nuoM, b2277, P0AFE8); NADH-quinone oxidoreductase subunit N (nuoN, b2276, P0AFF0); Probable Ni/Fe-hydrogenase 1 B-type cytochrome subunit (hyaC, b0974, P0AAM1); Trimethylamine-N-oxide reductase 1 (torA, b0997, P33225)

## Metabolites
Carbon dioxide; Formic acid; Hydrogen ion; Menaquinol 8; NAD; NADH; Trimethylamine; Trimethylamine N-Oxide; Water